ASB14: pathway-derived functional interactions
Reactome functional interaction network. Organism: Homo sapiens.

ASB14 is acted on by [catalysis] COPS2, COPS3, COPS4, COPS5, COPS6, COPS7A, COPS7B, COPS8, GPS1.
ASB14 is functionally linked, without direction, to [same complex, shared input] CAND1, CCDC22, COMMD1, DCUN1D1, NEDD8, UBE2F.
ASB14 is functionally linked, without direction, to [same complex] CUL5, ELOB, ELOC, RNF7.